SynGO synapse annotation of Pfn2
GO-CAM causal activity model. Organism: Mus musculus.
Rationale: Fig1C: quantitative immuno-EM for endogenous Profilin2. The pfn2 KO mouse was used as control. Quantification shows that profilin 2 is predominantly localised to the postsynaptic spine, with also significant labelling in presynaptic boutons and dendritic spines compared to background labelling in the pfn2 null mice.. Experimental description: Figure 1 Expression and localization of profilin1 and profilin2 in mouse brain.

Annotated activities:
1. activity of Pfn2 [PMID 17541406]
   occurs in: postsynapse (part of Schaffer collateral - CA1 synapse) [PMID 17541406]

Gene products: Pfn2